Curated chemical-gene interactions, Comparative Toxicogenomics Database
Organism: Mus musculus

The compound results in increased phosphorylation of protein:
- Akt1, Plcg1, Prkaa1 (PMID 19901985)

Effects on cell and tissue processes:
- the compound results in decreased mitochondrial electron transport, succinate to ubiquinone, in RAW 264.7 Cells (PMID 26358042)
- the compound results in decreased positive regulation of mitochondrial membrane potential, in RAW 264.7 Cells (PMID 26358042)
- the compound inhibits the reaction [TNF protein results in increased reactive oxygen species biosynthetic process], in Hepatocytes, Cell Line, Tumor (PMID 24316229)
- the compound inhibits the reaction [Diazoxide results in increased vasodilation], in Muscles, Mesenteric Arteries (PMID 18511652)
- the compound results in increased vasodilation, in Muscles, Mesenteric Arteries (PMID 18511652)
- Mn(III) 5,10,15,20-tetrakis(N-methylpyridinium-2-yl)porphyrin inhibits the reaction [the compound results in increased vasodilation], in Muscles, Mesenteric Arteries (PMID 18511652)
- [Ryanodine co-treated with 4-Aminopyridine] inhibits the reaction [the compound results in increased vasodilation], in Muscles, Mesenteric Arteries (PMID 18511652)

Compound: atpenin A5 (MeSH C058278)
